Data on one enzyme class from the literature (BRENDA) (part 8 of 11)
Reaction: Limited hydrolysis of proteins of the neuroexocytosis apparatus, synaptobrevin (also known as neuronal vesicle-associated membrane protein, VAMP), synaptosome-associated protein of 25 kDa (SNAP25) or syntaxin. No detected action on small molecule substrates

Amend, B.; Castro-Diaz, D.; Chartier-Kastler, E.; De Ridder, D.; Everaert, K.; Spinelli, M.; van Keerebroeck, P.; Sievert, K.D. [Second-line-Therapie der idiopathisch beraktiven Blase. Sakrale Neuromodulation und Botulinumtoxin A] (2010), Urologe, 49, 245-252.
Organisms: Clostridium botulinum
Function: physiological function (the pharmacologic effect of Botulinumtoxin A includes a reversible blockade of acetylcholine, inhibition of other neurotransmitters, e.g. Substance P and ATP, and the downregulation of axonalexpression of purinergic P2X3- and capsaicin TPRV1-receptors at the nerve endings of the suburothelium, all leading to afferent desensibilization)
Application: medicine (clinical evidence on the effectiveness and reliability of minimally invasive and reversible sacral neuromodulation and botulinum toxin A treatment as well as the current significance of sacral neuromodulation and botulinum toxin A for the second-line treatment of adult syndrome of idiopathic overactive bladder, overview)

Webb, R.P.; Smith, T.J.; Wright, P.; Brown, J.; Smith, L.A. Production of catalytically inactive BoNT/A1 holoprotein and comparison with BoNT/A1 subunit vaccines against toxin subtypes A1, A2, and A3 (2009), Vaccine, 27, 4490-4497.
Organisms: Clostridium botulinum
Natural substrates and products: SNAP-25 + H2O -> ? (i.e. 25-kDa synaptosome-associated protein)
Metals and ions: Zn2+ (required)
Specific activity: 15.8 µmol/min/mg (69nM purified native BoNT/A1 toxin, substrate SNAP25, pH 7.3, 37°C)
Source tissue: commercial preparation
Variants: H223A/E224A/H227A (site-directed mutagenesis of active site residues, catalytically inactive BoNT/A1 mutant)
Subunits: BoNTs consist of a light chain of 50 kDa and a heavy chain of 100 kDa
pH optimum: 7.3 (assay at)
Temperature optimum: 37 °C (assay at)
pI: 6 (recombinant catalytically inactive BoNT/A1 mutant H223A/E224A/H227A holoprotein, sequence calculation)
Cloning: expression of catalytically inactive BoNT/A1 mutant H223A/E224A/H227A holoprotein in Pichia pastoris
Purification: recombinant catalytically inactive BoNT/A1 mutant H223A/E224A/H227A holoprotein from Pichia pastoris by cation exchange chromatography to about 95% homogeneity. The purified ciBoNT/A1 HP is a mixed population of singlechain and nicked dichain
Application: medicine (evaluation of catalytically inactive BoNT/A1 mutant H223A/E224A/H227A holoprotein as a vaccine candidate by comparison against recombinant BoNT/A1 LC, LC-belt, LC-Hn, and Hc antigens and a LC-Hn +Hc combination in mouse potency and efficacy bioassays when challenged with BoNT/A subtypes /A1, /A2, and /A3, overview)

Niwa, K.; Yoneyama, T.; Ito, H.; Taira, M.; Chikai, T.; Kouguchi, H.; Suzuki, T.; Hasegawa, K.; Miyata, K.; Inui, K.; Ikeda, T.; Watanabe, T.; Ohyama, T. Sialic acid-dependent binding and transcytosis of serotype D botulinum neurotoxin and toxin complex in rat intestinal epithelial cells (2010), Vet. Microbiol., 141, 312-320.
Organisms: Clostridium botulinum
Natural substrates and products: sialic acid-dependent binding is required for the transcytosis of serotype D botulinum neurotoxin and toxin complex L-TC in rat intestinal epithelial cell line IEC-6, mechanism, overview. HA-33 molecules play an important role in the effective binding of D-4947 L-TC to Caco-2 cells
Inhibitors (-): N-acetyl neuraminic acid (both binding and permeation of toxins are potently inhibited by N-acetyl neuraminic acid in the cell culture mediumor by treatment of the cells with neuraminidase, but neither galactose, lactose nor N-acetyl galactosamine inhibit binding or permeation of toxins)
Function: A large toxin complex, L-TC, produced by Clostridium botulinum is composed of neurotoxin BoNT, non-toxic non-hemagglutinin, and hemagglutinin subcomponents, HA-70, -33 and -17
Purification: BoNT serotype D and enzyme large toxin complex, L-TC, from strain 4947, by ammonium sulfate fractionation, cation exchange chromatography, another step of ammonium sulfate fractionation, and gel filtration

Wang, H.H.; Riding, S.; Lindo, P.; Singh, B.R. Endopeptidase activities of botulinum neurotoxin type B complex, holotoxin, and light chain (2010), Appl. Environ. Microbiol., 76, 6658-6663.
Organisms: Clostridium botulinum
Substrates and products: VAMPTide + H2O -> ?
Activators (+): dithiothreitol
Variants: the endopeptidase activities of the three forms (complex, purified BoNT/B holotoxin, and separated light chain) are compared under the same conditions. Results show that enzyme activities of the three forms differ significantly and are dependent on nicking and disulfide reduction conditions. Light chain form has the highest level of activity, and the complex has the lowest. The activity is enhanced by nicking of BoNT/B holotoxin and is enhanced even more by dithiothreitol reduction after nicking
pH optimum: 8 (assay at)
Temperature optimum: 37 °C (assay at)

Kalb, S.R.; Baudys, J.; Egan, C.; Smith, T.J.; Smith, L.A.; Pirkle, J.L.; Barr, J.R. Different substrate recognition requirements for cleavage of synaptobrevin-2 by Clostridium baratii and Clostridium botulinum type F neurotoxins (2011), Appl. Environ. Microbiol., 77, 1301-1308.
Organisms: Clostridium baratii, Clostridium botulinum
Substrates and products: synaptobrevin-2 + H2O -> ? (cleaves in the same location as that cleaved by BoNT/F proteolytic F toxin of Clostridium botulinum) [Clostridium botulinum, Clostridium baratii]
pH optimum: 7.3 (assay at) [Clostridium botulinum, Clostridium baratii]
Temperature optimum: 37 °C (assay at) [Clostridium botulinum, Clostridium baratii]

Jacobson, M.J.; Lin, G.; Tepp, W.; Dupuy, J.; Stenmark, P.; Stevens, R.C.; Johnson, E.A. Purification, modeling, and analysis of botulinum neurotoxin subtype A5 (BoNT/A5) from Clostridium botulinum strain A661222 (2011), Appl. Environ. Microbiol., 77, 4217-4222.
Organisms: Clostridium botulinum
Molecular weight: 150000 Da (SDS-PAGE)

Zhang, Y.; Buchko, G.W.; Qin, L.; Robinson, H.; Varnum, S.M. Crystal structure of the receptor binding domain of the botulinum C-D mosaic neurotoxin reveals potential roles of lysines 1118 and 1136 in membrane interactions (2011), Biochem. Biophys. Res. Commun., 404, 407-412.
Organisms: Clostridium botulinum
Temperature optimum: 37 °C (assay at)
Crystal structure: crystal structure of BoNT/CD-HCR (S867-E1280) is determined at 1.56 A resolution and compared to previously reported structures for BoNT/DHCR. The BoNT/CD-HCR structure is similar to the two sub-domain organization observed for other BoNT HCRs: an N-terminal jellyroll barrel motif and a C-terminal beta-trefoil fold
Cloning: DNA sequence encoding the receptor binding domain of BoNT/CD (S867-E1280) is codon-optimized for expression in Escherichia coli with a C-terminal His tag and cloned into the expression vector pJexpress411 and expressed in Escherichia coli

Pellett, S.; Tepp, W.H.; Stanker, L.H.; Band, P.A.; Johnson, E.A.; Ichtchenko, K. Neuronal targeting, internalization, and biological activity of a recombinant atoxic derivative of botulinum neurotoxin A (2011), Biochem. Biophys. Res. Commun., 405, 673-677.
Organisms: Clostridium botulinum
Variants: an atoxic derivative of BoNT/A (BoNT/A ad) as a full-length 150 kDa molecule consisting of a 50 kDa light chain and a 100 kDa heavy chain joined by a disulfide bond and metalloprotease-inactivating point mutations (E224A/Y366A) in the light chain. Studies in neuronal cultures demonstrates that the mutant is unable to cleave SNAP25, and that it effectively competes with wild-type BoNT/A for binding to endogenous neuronal receptors. In vivo studies indicate accumulation of the mutant (BoNT/A ad) at the neuromuscular junction of the mouse diaphragm. Toxicity of the mutant BoNT/A ad is reduced by 100000fold relative to wild-type BoNT/A
Temperature optimum: 37 °C (assay at)

Chen, S.; Wan, H.Y. Molecular mechanisms of substrate recognition and specificity of botulinum neurotoxin serotype F (2011), Biochem. J., 433, 277-284.
Organisms: Clostridium botulinum
Substrates and products: VAMP-2 + H2O -> ? (initial substrate recognition is mediated through sequential binding of VAMP-2 to the B1, B2 and B3 pockets in LC/F (light chain of BoNT serotype F), which directed VAMP-2 to the active site of LC/F and stabilized the active site substrate recognition, where the P2, P1' and P2' sites of VAMP-2 are specifically recognized by the S2, S1' and S2' pockets of LC/F to promote substrate hydrolysis)
KM: 0.0067 mM for VAMP-2 (pH 7.6, 37°C, mutant R263A); 0.0069 mM for VAMP-2 (pH 7.6, 37°C, mutant R240A); 0.0069 mM for VAMP-2 (pH 7.6, 37°C, mutant Y368A); 0.007 mM for VAMP-2 (pH 7.6, 37°C, wild-type); 0.0072 mM for VAMP-2 (pH 7.6, 37°C, mutant E200A); 0.0075 mM for VAMP-2 (pH 7.6, 37°C, mutant S224A); 0.0158 mM for VAMP-2 (pH 7.6, 37°C, mutant L173A); 0.0356 mM for VAMP-2 (pH 7.6, 37°C, mutant I52A); 0.038 mM for VAMP-2 (pH 7.6, 37°C, mutant S147A); 0.0556 mM for VAMP-2 (pH 7.6, 37°C, mutant Y322A); 0.0596 mM for VAMP-2 (pH 7.6, 37°C, mutant W319A); 0.0702 mM for VAMP-2 (pH 7.6, 37°C, mutant Y26A); 0.0737 mM for VAMP-2 (pH 7.6, 37°C, mutant E315A); 0.0753 mM for VAMP-2 (pH 7.6, 37°C, mutant K172A); 0.0798 mM for VAMP-2 (pH 7.6, 37°C, mutant Y113A); 0.0838 mM for VAMP-2 (pH 7.6, 37°C, mutant R171A); 0.0857 mM for VAMP-2 (pH 7.6, 37°C, mutant Y168A); 0.1308 mM for VAMP-2 (pH 7.6, 37°C, mutant Y133A); 0.1405 mM for VAMP-2 (pH 7.6, 37°C, mutant V137A); 0.1804 mM for VAMP-2 (pH 7.6, 37°C, mutant P25A); 0.218 mM for VAMP-2 (pH 7.6, 37°C, mutant W44A)
kcat: 0.0014 s-1 for VAMP-2 (pH 7.6, 37°C, mutant E200A); 0.048 s-1 for VAMP-2 (pH 7.6, 37°C, mutant Y368A); 0.23 s-1 for VAMP-2 (pH 7.6, 37°C, mutant Y26A); 0.52 s-1 for VAMP-2 (pH 7.6, 37°C, mutant R171A); 0.52 s-1 for VAMP-2 (pH 7.6, 37°C, mutant R240A); 0.58 s-1 for VAMP-2 (pH 7.6, 37°C, mutant Y168A); 1.1 s-1 for VAMP-2 (pH 7.6, 37°C, mutant R263A); 2.3 s-1 for VAMP-2 (pH 7.6, 37°C, mutant P25A); 3.2 s-1 for VAMP-2 (pH 7.6, 37°C, mutant I52A); 4.2 s-1 for VAMP-2 (pH 7.6, 37°C, mutant S224A); 4.5 s-1 for VAMP-2 (pH 7.6, 37°C, mutant V137A); 5.2 s-1 for VAMP-2 (pH 7.6, 37°C, mutant Y133A); 40.8 s-1 for VAMP-2 (pH 7.6, 37°C, mutant L173A); 120.5 s-1 for VAMP-2 (pH 7.6, 37°C, mutant K172A); 198.8 s-1 for VAMP-2 (pH 7.6, 37°C, mutant S147A); 200.7 s-1 for VAMP-2 (pH 7.6, 37°C, mutant W319A); 203.5 s-1 for VAMP-2 (pH 7.6, 37°C, mutant W44A); 220.8 s-1 for VAMP-2 (pH 7.6, 37°C, wild-type); 225.8 s-1 for VAMP-2 (pH 7.6, 37°C, mutant E315A); 240.8 s-1 for VAMP-2 (pH 7.6, 37°C, mutant Y113A); 240.8 s-1 for VAMP-2 (pH 7.6, 37°C, mutant Y322A)
kcat/KM: 0.19 mM-1 s-1 for VAMP-2 (pH 7.6, 37°C, mutant E200A); 0.32 mM-1 s-1 for VAMP-2 (pH 7.6, 37°C, mutant Y26A); 6.2 mM-1 s-1 for VAMP-2 (pH 7.6, 37°C, mutant R171A); 6.9 mM-1 s-1 for VAMP-2 (pH 7.6, 37°C, mutant Y168A); 7 mM-1 s-1 for VAMP-2 (pH 7.6, 37°C, mutant Y368A); 13 mM-1 s-1 for VAMP-2 (pH 7.6, 37°C, mutant P25A); 19 mM-1 s-1 for VAMP-2 (pH 7.6, 37°C, mutant V137A); 32 mM-1 s-1 for VAMP-2 (pH 7.6, 37°C, mutant Y133A); 75 mM-1 s-1 for VAMP-2 (pH 7.6, 37°C, mutant R240A); 89 mM-1 s-1 for VAMP-2 (pH 7.6, 37°C, mutant I52A); 160 mM-1 s-1 for VAMP-2 (pH 7.6, 37°C, mutant R263A); 560 mM-1 s-1 for VAMP-2 (pH 7.6, 37°C, mutant S224A); 920 mM-1 s-1 for VAMP-2 (pH 7.6, 37°C, mutant W44A); 1600 mM-1 s-1 for VAMP-2 (pH 7.6, 37°C, mutant K172A); 2700 mM-1 s-1 for VAMP-2 (pH 7.6, 37°C, mutant L173A); 3000 mM-1 s-1 for VAMP-2 (pH 7.6, 37°C, mutant Y113A); 3100 mM-1 s-1 for VAMP-2 (pH 7.6, 37°C, mutant E315A); 3400 mM-1 s-1 for VAMP-2 (pH 7.6, 37°C, mutant W319A); 4330 mM-1 s-1 for VAMP-2 (pH 7.6, 37°C, mutant Y322A); 4800 mM-1 s-1 for VAMP-2 (pH 7.6, 37°C, mutant S147A); 31100 mM-1 s-1 for VAMP-2 (pH 7.6, 37°C, wild-type)
Variants: E200A (Km (VAMP-2) similar to wild-type, kcat strongly decreased compared to wild-type); E315A (Km (VAMP-2) increased compared to wild-type, kcat similar to wild-type); I52A (Km (VAMP-2) increased compared to wild-type, kcat decreased compared to wild-type); K172A (Km (VAMP-2) increased compared to wild-type, kcat moderately decreased compared to wild-type); L173A (Km (VAMP-2) increased compared to wild-type, kcat moderately decreased compared to wild-type); P25A (Km (VAMP-2) increased compared to wild-type, kcat decreased compared to wild-type); R171A (Km (VAMP-2) increased compared to wild-type, kcat decreased compared to wild-type); R240A (Km (VAMP-2) similar to wild-type, kcat decreased compared to wild-type); R263A (Km (VAMP-2) similar to wild-type, kcat decreased compared to wild-type); S147A (Km (VAMP-2) increased compared to wild-type, kcat similar to wild-type); S224A (Km (VAMP-2) similar to wild-type, kcat decreased compared to wild-type); V137A (Km (VAMP-2) increased compared to wild-type, kcat decreased compared to wild-type); W319A (Km (VAMP-2) increased compared to wild-type, kcat similar to wild-type); W44A (Km (VAMP-2) increased compared to wild-type, kcat similar to wild-type); Y113A (Km (VAMP-2) increased compared to wild-type, kcat similar to wild-type); Y133A (Km (VAMP-2) increased compared to wild-type, kcat decreased compared to wild-type); Y168A (Km (VAMP-2) increased compared to wild-type, kcat decreased compared to wild-type); Y26A (Km (VAMP-2) increased compared to wild-type, kcat decreased compared to wild-type); Y322A (Km (VAMP-2) increased compared to wild-type, kcat similar to wild-type); Y368A (Km (VAMP-2) similar to wild-type, kcat strongly decreased compared to wild-type)
pH optimum: 7.6 (assay at)
Temperature optimum: 37 °C (assay at)
Cloning: expressed in Escherichia coli

Capkova, K.; Hixon, M.; Pellett, S.; Barbieri, J.; Johnson, E.; Janda, K. Benzylidene cyclopentenediones: First irreversible inhibitors against botulinum neurotoxin As zinc endopeptidase (2010), Bioorg. Med. Chem. Lett., 20, 206-208.
Organisms: Clostridium botulinum
Substrates and products: SNAP-25 + H2O -> ?
Inhibitors (-): (2E)-3-(2,4-dichlorophenyl)-N-hydroxyprop-2-enamide; (2E)-3-(4-chloro-2-methylphenyl)-N-hydroxyprop-2-enamide; 1-(2,4-dichlorobenzyl)-1H-pyrrole-2,5-dione (inhibitor is providing relatively potent BoNT protection in a cellular assay. It inhibits the biological activity of BoNT/A1 in neuronal cells. This inhibitor is about 7 to 10times more potent than 2-(2,4-dichlorobenzylidene)cyclopent-4-ene-1,3-dione); 2-(2,4-dichlorobenzylidene)cyclopent-4-ene-1,3-dione (inhibits the biological activity of BoNT/A1 in neuronal cells. This inhibitor is about 7 to 10times less potent than 1-(2,4-dichlorobenzyl)-1H-pyrrole-2,5-dione); N-hydroxy-4-pentylbenzamide
IC50: 0.0008 mM for (2E)-3-(4-chloro-2-methylphenyl)-N-hydroxyprop-2-enamide (pH not specified in the publication, temperature not specified in the publication); 0.0009 mM for (2E)-3-(2,4-dichlorophenyl)-N-hydroxyprop-2-enamide (pH not specified in the publication, temperature not specified in the publication); 0.041 mM for N-hydroxy-4-pentylbenzamide (pH not specified in the publication, temperature not specified in the publication)
Temperature optimum: 37 °C (assay at)

Li, B.; Cardinale, S.C.; Butler, M.M.; Pai, R.; Nuss, J.E.; Peet, N.P.; Bavari, S.; Bowlin, T.L. Time-dependent botulinum neurotoxin serotype A metalloprotease inhibitors (2011), Bioorg. Med. Chem., 19, 7338-7348.
Organisms: Clostridium botulinum
Substrates and products: SNAP-25 + H2O -> ?
Inhibitors (-): (2E)-2-(1H-benzimidazol-2-yl)-3-(3-iodo-4-methoxyphenyl)prop-2-enenitrile; 2-(1H-benzo[d]imidazol-2-yl)-3-(5-(furan-2-yl)thiophen-2-yl)acrylonitrile; 2-(1H-benzo[d]imidazol-2-yl)-3-(biphenyl-4-yl)acrylonitrile; 2-[1-cyano-2-(3-bromo-5-methoxy-4-hydroxyphenyl)vinyl]benzimidazole; 2-[1-cyano-2-(3-chloro-5-methoxy-4-hydroxyphenyl)vinyl]benzimidazole; 3-(2,20-bithiophen-5-yl)-2-(1H-benzo-imidazol-2-yl)acrylonitrile; 3-(4-(1H-imidazol-1-yl)phenyl)-2-(1H-benzoimidazol-2-yl)acrylonitrile
IC50: 0.007 mM for (2E)-2-(1H-benzimidazol-2-yl)-3-(3-iodo-4-methoxyphenyl)prop-2-enenitrile (37°C, pH not specified in the publication); 0.026 mM for 3-(2,20-bithiophen-5-yl)-2-(1H-benzo-imidazol-2-yl)acrylonitrile (37°C, pH not specified in the publication); 0.059 mM for 2-(1H-benzo[d]imidazol-2-yl)-3-(5-(furan-2-yl)thiophen-2-yl)acrylonitrile (37°C, pH not specified in the publication); 0.059 mM for 2-[1-cyano-2-(3-chloro-5-methoxy-4-hydroxyphenyl)vinyl]benzimidazole (37°C, pH not specified in the publication); 0.073 mM for 3-(4-(1H-imidazol-1-yl)phenyl)-2-(1H-benzoimidazol-2-yl)acrylonitrile (37°C, pH not specified in the publication); 0.086 mM for 2-(1H-benzo[d]imidazol-2-yl)-3-(biphenyl-4-yl)acrylonitrile (37°C, pH not specified in the publication); 0.094 mM for 2-[1-cyano-2-(3-bromo-5-methoxy-4-hydroxyphenyl)vinyl]benzimidazole (37°C, pH not specified in the publication)
Temperature optimum: 37 °C (assay at)

BRENDA reference 719276
Organisms: Clostridium botulinum
Inhibitors (-): 2-(9H-fluorene-2-carbonyl)benzoic acid
Ki: 0.00129 mM for 2-(9H-fluorene-2-carbonyl)benzoic acid (pH and temperature not specified in the publication)

Hale, M.; Oyler, G.; Swaminathan, S.; Ahmed, S.A. Basic tetrapeptides as potent intracellular inhibitors of type A botulinum neurotoxin protease activity (2011), J. Biol. Chem., 286, 1802-1811.
Organisms: Clostridium botulinum
Substrates and products: SNAP-25 + H2O -> ?
Inhibitors (-): GRKKRRQRRRPPQC (90% inhibition); a tetrapeptide provides an optimum length as the most efficient peptide inhibitor that binds at the active site normally occupied by the substrate. The peptides survive within neurons for at least 40 h and inhibit BoNT/A activity within two primary neuronal cells without showing any apparent cellular toxicity; RRGC (0.02 mM, 95% inhibition, most potent inhibitor. When assayed in the presence of dithiothreitol, the inhibitory effect is drastically reduced); RRGF (0.02 mM, 95% inhibition); RRGI (0.02 mM, 90% inhibition); RRGL (0.02 mM, 95% inhibition); RRGM (0.02 mM, 90% inhibition)
Ki: 0.000096 mM for GRKKRRQRRRPPQC (pH 7.4, 37°C); 0.000158 mM for RRGC (pH 7.4, 37°C); 0.000358 mM for RRGF (pH 7.4, 37°C); 0.000664 mM for RRGC (pH 7.4, 37°C); 0.000786 mM for RRGI (pH 7.4, 37°C); 0.000845 mM for RRGM (pH 7.4, 37°C)
Variants: an atoxic derivative of BoNT/A (BoNT/A ad) as a full-length 150 kDa molecule consisting of a 50 kDa light chain and a 100 kDa heavy chain joined by a disulfide bond and metalloprotease-inactivating point mutations (E224A/Y366A) in the light chain. Studies in neuronal cultures demonstrates that the mutant is unable to cleave SNAP25, and that it effectively competes with wild-type BoNT/A for binding to endogenous neuronal receptors. In vivo studies indicate accumulation of the mutant (BoNT/A ad) at the neuromuscular junction of the mouse diaphragm. Toxicity of the mutant BoNT/A ad is reduced by 100000fold relative to wild-type BoNT/A
pH optimum: 7.4 (assay at)

Benson, M.A.; Fu, Z.; Kim, J.J.; Baldwin, M.R. Unique ganglioside recognition strategies for clostridial neurotoxins (2011), J. Biol. Chem., 286, 34015-34022.
Organisms: Clostridium botulinum
Variants: H1241K (mutant shows an increased affinity for GD1a and confers the ability to bind ganglioside GM1a); R1111A/H1241K/R1256A (triple mutant binds GD1a 17fold greater than the double-mutant); R1111A/R1256A (triple mutant binds GD1a 17fold greater than the double-mutant)
Crystal structure: the crystal structure of the BoNT/F receptor-binding domain in complex with the sugar moiety of ganglioside GD1a is reported. GD1a binds in a shallow groove formed by a conserved peptide motif, with additional stabilizing interactions provided by two arginine residues

Gul, N.; Smith, L.; Ahmed, S. Light chain separated from the rest of the type a botulinum neurotoxin molecule is the most catalytically active form (2010), PLoS ONE, 5, e12872.
Organisms: Clostridium botulinum
Substrates and products: SNAP-25 + H2O -> ? (17-residue C-terminal peptide corresponding to residue 187-203 of SNAP-25)
KM: 0.8 mM for SNAP-25 (pH 7.4, 23°C, mutant light chain + translocation domain); 1.3 mM for SNAP-25 (pH 7.4, 23°C, mutant light chain + belt); 3.36 mM for SNAP-25 (pH 7.4, 23°C, mutant light-chain); 4.29 mM for SNAP-25 (pH 7.4, 23°C, wild-type)
kcat: 0.09 s-1 for SNAP-25 (pH 7.4, 23°C, mutant light chain + translocation domain); 0.31 s-1 for SNAP-25 (pH 7.4, 23°C, mutant light chain + belt); 1.42 s-1 for SNAP-25 (pH 7.4, 23°C, wild-type); 9 s-1 for SNAP-25 (pH 7.4, 23°C, mutant light-chain)
kcat/KM: 0.11 mM-1 s-1 for SNAP-25 (pH 7.4, 23°C, mutant light chain + translocation domain); 0.24 mM-1 s-1 for SNAP-25 (pH 7.4, 23°C, mutant light chain + belt); 0.33 mM-1 s-1 for SNAP-25 (pH 7.4, 23°C, wild-type); 2.68 mM-1 s-1 for SNAP-25 (pH 7.4, 23°C, mutant light-chain)
Variants: four variants of type A BoNT (BoNT/A) light chain are prepared and their catalytic parameters with those of BoNT/A whole toxin are compared. The four variants are light chain + translocation domain, a trypsin-nicked light chain + translocation domain, light chain + belt, and a free light chain. Km (SNAP-25) (synaptosomal associated protein of 25 kDa) for these constructs is not very different, but kcat for the free light chain is 6-100fold higher than those of its four variants. None of the four variants of the light chain is prone to autocatalysis
pH optimum: 7.4 (assay at)
Temperature optimum: 23 °C (assay at for determination of Km and kcat); 37 °C (assay at)

Atassi, M.Z.; Dolimbek, B.Z.; Steward, L.E.; Aoki, K.R. Inhibition of botulinum neurotoxin a toxic action in vivo by synthetic synaptosome- and blocking antibody-binding regions (2010), Protein J., 29, 320-327.
Organisms: Clostridium botulinum
Temperature optimum: 37 °C (assay at)
Application: medicine (a number of peptides are selected on the basis of their involvement in BoNT/A binding in vitro to snps and/or to blocking Abs, for their ability to exert an inhibitory effect on the action of the toxin in vivo)

Bagramyan, K.; Kaplan, B.; Cheng, L.; Strotmeier, J.; Rummel, A.; Kalkum, M. Substrates and controls for the quantitative detection of active botulinum neurotoxin in protease-containing samples (2013), Anal. Chem., 85, 5569-5576.
Organisms: Clostridium botulinum
Substrates and products: 5-carboxyfluorescein-TRIDEANQRATK-Dabcyl-6-aminohexanoic acid-CONH2 + H2O -> ?; 5-carboxyfluorescein-TRIDEANQRATK-Dabcyl-CONH2 + H2O -> ?; 5-carboxyfluorescein-TRIDEANQRATK-Dabcyl-norleucine-CONH2 + H2O -> ?; 7-hydroxy-4-methylcoumarin-3-acetyl-TRIDEANQRATK-Dabcyl-6-aminohexanoic acid-CONH2 + H2O -> ?; 7-hydroxy-4-methylcoumarin-3-acetyl-TRIDEANQRATK-Dabcyl-CONH2 + H2O -> ?; 7-hydroxy-4-methylcoumarin-3-acetyl-TRIDEANQRATK-Dabcyl-norleucine-CONH2 + H2O -> ?
Subunits: heterodimer (1 * 100000 + 1 * 50000)
Molecular weight: 50000 Da (1 * 100000 + 1 * 50000); 100000 Da (1 * 100000 + 1 * 50000)

Tepp, W.; Lin, G.; Johnson, E. Purification and characterization of a novel subtype A3 botulinum neurotoxin (2012), Appl. Environ. Microbiol., 78, 3108-3113.
Organisms: Clostridium botulinum, Clostridium botulinum A3
Natural substrates and products: Neuroexocytosis multi-subunit complex + H2O -> ? [Clostridium botulinum, Clostridium botulinum A3]; SNAP-25 + H2O -> ? [Clostridium botulinum, Clostridium botulinum A3]; synaptobrevin + H2O -> ? [Clostridium botulinum, Clostridium botulinum A3]
Molecular weight: 150000 Da (gel filtration) [Clostridium botulinum]
Purification: ammonium sulfate precipitation, DEAE column chromatography, CM Sepharose column chromatography, and Mono-Q column chromatography [Clostridium botulinum]

Dunning, F.; Ruge, D.; Piazza, T.; Stanker, L.; Zeytin, F.; Tucker, W. Detection of botulinum neurotoxin serotype A, B, and F proteolytic activity in complex matrices with picomolar to femtomolar sensitivity (2012), Appl. Environ. Microbiol., 78, 7687-7697.
Organisms: Clostridium botulinum
Substrates and products: SNAP-25 + H2O -> ?; synaptobrevin + H2O -> ?
Metals and ions: Zn2+ (zinc-dependent)

Bradshaw, M.; Tepp, W.; Whitemarsh, R.; Pellett, S.; Johnson, E. Holotoxin activity of botulinum neurotoxin subtype A4 originating from a nontoxigenic Clostridium botulinum expression system (2014), Appl. Environ. Microbiol., 80, 7415-7422.
Organisms: Clostridium botulinum, Clostridium botulinum 657Ba
Natural substrates and products: SNAP-25 + H2O -> ? [Clostridium botulinum, Clostridium botulinum 657Ba]
Inhibitors (-): the recombinant subtype A4 neurotoxin is effectively neutralized by botulism heptavalent antitoxin [Clostridium botulinum]
Variants: L260F/I264R (these mutations do not alter the activity of the enzyme) [Clostridium botulinum]
Subunits: x * 150000, SDS-PAGE [Clostridium botulinum]
Molecular weight: 150000 Da (x * 150000, SDS-PAGE) [Clostridium botulinum]
Cloning: expressed in nonsporulating and nontoxigenic Clostridium botulinum expression host strain [Clostridium botulinum]
Purification: ammonium sulfate precipitation, Ni-NTA agarose column chromatography, and DEAE-Sephadex gel filtration [Clostridium botulinum]

Inui, K.; Sagane, Y.; Miyata, K.; Miyashita, S.; Suzuki, T.; Shikamori, Y.; Ohyama, T.; Niwa, K.; Watanabe, T. Toxic and nontoxic components of botulinum neurotoxin complex are evolved from a common ancestral zinc protein (2012), Biochem. Biophys. Res. Commun., 419, 500-504.
Organisms: Clostridium botulinum
Metals and ions: Zn2+ (zinc-dependent)

Lee, K.; Lam, K.; Kruel, A.; Perry, K.; Rummel, A.; Jin, R. High-resolution crystal structure of HA33 of botulinum neurotoxin type B progenitor toxin complex (2014), Biochem. Biophys. Res. Commun., 446, 568-573.
Organisms: Clostridium botulinum, Clostridium botulinum Okra
Function: physiological function (Botulinum neurotoxins are produced as progenitor toxin complexes by Clostridium botulinum. The progenitor toxin complexes are composed of enzyme and non-toxic neurotoxin-associated proteins (NAPs), which serve to protect and deliver the enzyme through the gastrointestinal tract in food borne botulism. HA33 is a key NAP component that specifically recognizes host carbohydrates and helps enrich progenitor toxin complex on the intestinal lumen preceding its transport across the epithelial barriers) [Clostridium botulinum]
Crystal structure: hemagglutinin 33 component of botulinum neurotoxin type B progenitor toxin complex bound to lactose, hanging drop vapor diffusion method, using 0.1 M HEPES (pH 7.0), 5% MPD, 5% (w/v) PEG [poly(ethylene glycol)] 6k, and 20 mM lactose [Clostridium botulinum]
Cloning: expressed in Escherichia coli BL21-RIL (DE3) cells [Clostridium botulinum]
Purification: Ni-NTA column chromatography, MonoQ column chromatography, and Superdex 200 gel filtration [Clostridium botulinum]

Itakura, M.; Kohda, T.; Kubo, T.; Semi, Y.; Azuma, Y.; Nakajima, H.; Kozaki, S.; Takeuchi, T. Botulinum neurotoxin A subtype 2 reduces pathological behaviors more effectively than subtype 1 in a rat Parkinsons disease model (2014), Biochem. Biophys. Res. Commun., 447, 311-314.
Organisms: Clostridium botulinum, Clostridium botulinum 62A, Clostridium botulinum Chiba-H
Natural substrates and products: SNAP-25 + H2O -> ? [Clostridium botulinum, Clostridium botulinum Chiba-H, Clostridium botulinum 62A]
Purification: anion exchange column chromatography [Clostridium botulinum]
Application: medicine (subtype BoNT/A2 has greater clinical therapeutic value for treating subjects with Parkinson's disease compared to that ofsubtype BoNT/A1) [Clostridium botulinum]

Sun, S.; Tepp, W.; Johnson, E.; Chapman, E. Botulinum neurotoxins B and E translocate at different rates and exhibit divergent responses to GT1b and low pH (2012), Biochemistry, 51, 5655-5662.
Organisms: Clostridium botulinum
Natural substrates and products: SNAP-25 + H2O -> ?; synaptobrevin + H2O -> ?; Syntaxin + H2O -> ?
Inhibitors (-): concanamycin A; toosendanin (an enzyme translocation inhibitor that hinders subtype BoNT/B oligomerization)
Subunits: oligomer (oligomerization of BoNT/E is dependent only on GT1b and does not require low pH)

Wang, D.; Krilich, J.; Pellett, S.; Baudys, J.; Tepp, W.; Barr, J.; Johnson, E.; Kalb, S. Comparison of the catalytic properties of the botulinum neurotoxin subtypes A1 and A5 (2013), Biochim. Biophys. Acta, 1834, 2722-2728.
Organisms: Clostridium botulinum, Clostridium botulinum A661222, Clostridium botulinum Hall A hyper
Substrates and products: Ac-RGSNKPKIDAGNQRATRXLGGR-NH2 + H2O -> Ac-RGSNKPKIDAGNQR + ATRXLGGR-NH2 [Clostridium botulinum, Clostridium botulinum Hall A hyper, Clostridium botulinum A661222]; SNAP-25 + H2O -> ? [Clostridium botulinum, Clostridium botulinum Hall A hyper, Clostridium botulinum A661222]
Activators (+): bovine serum albumin (stimulates the subtype BoNT/A hydrolysis of synthetic peptide substrates) [Clostridium botulinum]
KM: 0.013 mM for SNAP-25 (at pH 7.4 and 37°C) [Clostridium botulinum]; 0.03 mM for SNAP-25 (at pH 7.4 and 37°C) [Clostridium botulinum]; 0.032 mM for Ac-RGSNKPKIDAGNQRATRXLGGR-NH2 (at pH 7.4 and 37°C) [Clostridium botulinum]; 0.038 mM for Ac-RGSNKPKIDAGNQRATRXLGGR-NH2 (at pH 7.4 and 37°C) [Clostridium botulinum]
Subunits: heterodimer (1 * 100000 + 1 * 50000, SDS-PAGE) [Clostridium botulinum]
Molecular weight: 50000 Da (1 * 100000 + 1 * 50000, SDS-PAGE) [Clostridium botulinum]; 100000 Da (1 * 100000 + 1 * 50000, SDS-PAGE) [Clostridium botulinum]

Kumar, R.; Kukreja, R.; Cai, S.; Singh, B. Differential role of molten globule and protein folding in distinguishing unique features of botulinum neurotoxin (2014), Biochim. Biophys. Acta, 1844, 1145-1152.
Organisms: Clostridium botulinum
Substrates and products: SNAPEtide + H2O -> ? (substrate for subtype BoNT/E); VAMPTide + H2O -> ? (substrate for subtype BoNT/B)
Subunits: heterodimer (1 * 100000 + 1 * 50000, SDS-PAGE)
Molecular weight: 50000 Da (1 * 100000 + 1 * 50000, SDS-PAGE); 100000 Da (1 * 100000 + 1 * 50000, SDS-PAGE)
Temperature optimum: 37 °C
Temperature range: 37-50 °C (the light chain of subtype BoNT/B loses its activity beyond 37°C, with total loss at 50°C); 37-50 °C (the light chain of subtype BoNT/E loses its activity beyond 37°C but remains active even up to 50°C, retaining about 44% activity)
Purification: the light chain is purified by nickel affinity column chromatography

Enzyme: EC 3.4.24.69: bontoxilysin.
Amend 2010, Names used: Botulinum neurotoxin; Botulinumtoxin A
Webb 2009, Protein: BoNT/A1 complex from Hall strain, BoNT/A2 complex from FRI-honey strain, and BoNT/A3 complex from Loch Maree strain
Webb 2009, Names used: BoNT/A1; Clostridium botulinum neurotoxin A1
Niwa 2010, Protein: strain 4947, BoNT/D
Niwa 2010, Names used: BoNT; D-4947 L-TC; serotype D botulinum neurotoxin
Wang 2010, Names used: BoNT/B
Kalb 2011, Names used: BoNT/F proteolytic F toxin [Clostridium botulinum]; type F toxin [Clostridium baratii]
Jacobson 2011, Protein: bont/A5 (C7BEA8)
Jacobson 2011, Names used: BoNT/A5
Zhang 2011, Protein: C (Q5DW55)
Zhang 2011, Names used: BoNT/CD
Pellett 2011, Names used: BoNT/A
Chen 2011, Names used: BoNT serotype F
Capkova 2010, Names used: BoNT/A
Li 2011, Names used: BoNT/A
BRENDA reference 719276, Names used: BoNT/E; botulinum neurotoxin serotype E
Hale 2011, Names used: BoNT/A
Benson 2011, Protein: F (Q57236)
Benson 2011, Names used: BoNT/F
Gul 2010, Names used: BoNT/A
Atassi 2010, Names used: BoNT/A
Bagramyan 2013, Names used: BoNT; Botulinum neurotoxin
Tepp 2012, Protein: B1L2G4 [Clostridium botulinum, Clostridium botulinum A3]
Tepp 2012, Names used: BoNT [Clostridium botulinum]; BoNT/A3 (subtype) [Clostridium botulinum]; Botulinum neurotoxin [Clostridium botulinum]
Dunning 2012, Names used: BoNT; BoNT/A (subtype); BoNT/B (subtype); BoNT/F (subtype); Botulinum neurotoxin
Bradshaw 2014, Names used: BoNT/A4 [Clostridium botulinum]; Botulinum neurotoxin [Clostridium botulinum]; subtype A4 neurotoxin [Clostridium botulinum]
Inui 2012, Protein: botA (A5HZZ9), F (A7GBG3), botB (B1INP5), P18640 (botA (A5HZZ9): subtype BoNT/A; F (A7GBG3): subtype BoNT/F; botB (B1INP5): subtype BoNT/B; P18640: subtype BoNT/C)
Inui 2012, Names used: BoNT; Botulinum neurotoxin
Lee 2014, Names used: BoNT [Clostridium botulinum]; botulinum neurotoxin type B [Clostridium botulinum]
Itakura 2014, Protein: botA (P10845), A (Q58GH1) [Clostridium botulinum]; botA (P10845) [Clostridium botulinum 62A]; A (Q58GH1) [Clostridium botulinum Chiba-H]
Itakura 2014, Names used: BoNT/A1 [Clostridium botulinum]; BoNT/A2 [Clostridium botulinum]; botulinum neurotoxin A subtype 1 [Clostridium botulinum]; botulinum neurotoxin A subtype 2 [Clostridium botulinum]
Sun 2012, Protein: botB (P10844), botE (Q00496)
Sun 2012, Names used: BoNT/B (serotype); BoNT/E (serotype); Botulinum neurotoxin
Wang 2013, Protein: bont/A5 (C7BEA8), a (Q7B8V4) [Clostridium botulinum]; bont/A5 (C7BEA8) [Clostridium botulinum A661222]; a (Q7B8V4) [Clostridium botulinum Hall A hyper]
Wang 2013, Names used: BoNT/A1 (subtype) [Clostridium botulinum]; BoNT/A5 (subtype) [Clostridium botulinum]; Botulinum neurotoxin [Clostridium botulinum]
Kumar 2014, Protein: botB (P10844), botE (Q00496), a (Q7B8V4)
Kumar 2014, Names used: BoNT/A (subtype); BoNT/B (subtype); BoNT/E (subtype); Botulinum neurotoxin